PLB regulates death receptor signaling in SCC25 cells.Notes: SCC25 cells were treated with 5 μM PLB for 24 hours and the protein samples were subject to quantitative proteomic analysis
Plumbagin suppresses epithelial to mesenchymal transition and stemness via inhibiting Nrf2-mediated signaling pathway in human tongue squamous cell carcinoma cells. Shu-Ting Pan, et al. Drug Des Devel Ther. 2015;9:5511-5551. PMC4599573, F5

PLB regulates death receptor signaling in SCC25 cells.Notes: SCC25 cells were treated with 5 μM PLB for 24 hours and the protein samples were subject to quantitative proteomic analysis. Red indicates upregulation; green indicates downregulation. The intensity of green and red molecule colors indicates the degree of down- or upregulation, respectively. Solid arrows indicate direct interaction and dashed arrows indicate indirect interaction. The arrow with white head indicates translocation. The arrow with gray head indicates activation, causation, expression, localization, membership, modification, molecular cleavage, phosphorylation, protein-DNA interactions, protein-RNA interactions, regulation of binding, transcription.Abbreviation: PLB, plumbagin.

Text mining of the figure suggests these Homo sapiens genes: TNF, FAS, FADD, TRADD, DAXX, TRAF2, XIAP, BID, DIABLO, APAF1, CASP6, DFFA, LMNA, DFFB, ROCK1, GAS2, LIMK1, ARHGDIB
